Curated chemical-gene interactions, Comparative Toxicogenomics Database
Organism: organism not stated

The compound results in decreased activity of protein:
- ABL1 (PMID 21908430)

Compound: DCC-2036 (MeSH C560099)
